Regulon: SAG1910 regulon
Organism: Streptococcus mutans UA159
Source: RegPrecise 3
Regulator type: Transcription factor
Regulation mode: repressor
Size: 3 genes in 3 operons
Method: comparative genomics reconstruction; positions are relative to the first gene's start codon
Biological process: unknown
Regulator family: MarR
Regulator locus tag: SMU.124
Regulog: SAG1910 - Streptococcaceae

Regulated operons:
- SDEG_0249. Site: TATTACTATTTAGTGATA at -41 (score 6.1). Genes: SDEG_0249 (SMU.125): Predicted NADPH-dependent FMN reductase.
- SAG1910. Site: TAACACTAATTAGTAGTA at -33 (score 5.5). Genes: SAG1910 (SMU.124): Predicted transcriptional regulator, MarR family.
- ytjD. Site: TGTCACTAATTAGTAGTA at -59 (score 5.4). Genes: ytjD (SMU.260): Nitroreductase family protein.
